Phosphoribosylformylglycinamidine synthase (ADE6, YGR061C, UniProt P38972); also called FGAM synthase, FGAMS, Formylglycinamide ribotide amidotransferase, FGARAT, Formylglycinamide ribotide synthetase

Organism: Saccharomyces cerevisiae S288C
EC: 6.3.5.3
Location: Cytoplasm
General function: Involved in catalytic activity
Specific function: ATP + N(2)-formyl-N(1)-(5-phospho-D- ribosyl)glycinamide + L-glutamine + H(2)O = ADP + phosphate + 2- (formamido)-N(1)-(5-phospho-D-ribosyl)acetamidine + L-glutamate

Pathways
Purine metabolism (ec00230)

Reactions
Adenosine triphosphate + water + L-Glutamine + 5'-Phosphoribosyl-N-formylglycinamide => phosphate + L-Glutamic acid + hydron + 2-(Formamido)-N1-(5-phospho-D-ribosyl)acetamidine + ADP

Metabolites
5'-Phosphoribosyl-N-formylglycinamide; L-Glutamine; Adenosine triphosphate; L-Glutamic acid; 2-(Formamido)-N1-(5-phospho-D-ribosyl)acetamidine; 2-formamido-N(1)-(5-phospho-D-ribosyl)acetamidine; N(2)-formyl-N(1)-(5-phospho-D-ribosyl)glycinamide; hydron; water; phosphate; ADP

Gene Ontology
Function: catalytic activity; ligase activity; ligase activity, forming carbon-nitrogen bonds; carbon-nitrogen ligase activity, with glutamine as amido-N-donor; phosphoribosylformylglycinamidine synthase activity
Process: purine nucleotide metabolic process; purine nucleotide biosynthetic process; purine nucleoside monophosphate biosynthetic process; purine ribonucleoside monophosphate biosynthetic process; IMP biosynthetic process; 'de novo' IMP biosynthetic process; metabolic process; nitrogen compound metabolic process; cellular nitrogen compound metabolic process; nucleobase, nucleoside, nucleotide and nucleic acid metabolic process; nucleobase, nucleoside and nucleotide metabolic process; nucleoside phosphate metabolic process; nucleotide metabolic process

References
PMID 9169869, PMID 14562106, PMID 18407956